NPIPB10P (Homo sapiens): relations recorded in Comparative Toxicogenomics Database

NPIPB10P is affected by ethylparaben [PMID 37690743].